Type: complex
Organism: Homo sapiens

Curated causal relations that act on it:
MPHOSPH8 (M-phase phosphoprotein 8) is a component of [this complex].
  Evidence (PMID 33144593; Homo sapiens): The Human Silencing Hub (HUSH) complex is necessary for epigenetic repression of LINE-1 elements. We show that HUSH-depletion in human cell lines and primary fibroblasts leads to induction of interferon-stimulated genes (ISGs) through JAK/STAT signaling.

PPHLN1 (Periphilin-1) is a component of [this complex].
  Evidence (PMID 33144593; Homo sapiens): The Human Silencing Hub (HUSH) complex is necessary for epigenetic repression of LINE-1 elements. We show that HUSH-depletion in human cell lines and primary fibroblasts leads to induction of interferon-stimulated genes (ISGs) through JAK/STAT signaling.

TASOR (Protein TASOR) is a component of [this complex].
  Evidence (PMID 33144593; Homo sapiens): The Human Silencing Hub (HUSH) complex is necessary for epigenetic repression of LINE-1 elements. We show that HUSH-depletion in human cell lines and primary fibroblasts leads to induction of interferon-stimulated genes (ISGs) through JAK/STAT signaling.

Regulated entity: HUSH epigenetic repressor complex
Identifier: SIGNOR-C628
Members: PPHLN1, MPHOSPH8, TASOR